# Ugt1a2, UDP glucuronosyltransferase 1 family, polypeptide A2 (Mus musculus)

Lipid-related gene in the LIPID MAPS Proteome Database (LMP001019). Gene ID 22236. UniProt P70691.

Synonyms: UDPGT 1-2; Ugt1
Alternate names: UDP-glucuronosyltransferase 1-2; UDPGT; UGT1*0; UGT1.2; UGT1-02; bilirubin specific; bilirubin-specific UDPGT; UDP-glucuronosyltransferase 1A2; UDP-glucuronosyltransferase 1 family, member 2; UDP-glucuronosyltransferase 1 family, polypeptide A2
Map Location: 1 D 1
EC Number: 2.4.1.17
Catalytic Activity: UDP-glucuronate + acceptor = UDP + acceptor beta-D-glucuronoside.
Function: UDPGT is of major importance in the conjugation and subsequent elimination of potentially toxic xenobiotics and endogenous compounds.
Similarity: Belongs to the UDP-glycosyltransferase family. {ECO:0000305}.
Subcellular Location: Microsome {ECO:0000250}. Endoplasmic reticulum membrane {ECO:0000250}; Single-pass membrane protein {ECO:0000250}.
Tissue Specificity: Expressed in kidney. {ECO:0000269 PubMed:14672974}.
KEGG pathways: Chemical carcinogenesis; Steroid hormone biosynthesis
GO function: glucuronosyltransferase activity (IEA)
GO component: endoplasmic reticulum (IEA); integral component of membrane (IEA)
Domains: UDP-glucuronosyl/UDP-glucosyltransferase